Automatic matches of the figure's words to Homo sapiens gene names (unchecked): CHUK, IKBKB, IKBKG, RELA, RELB

Caption: Mechanism of NFκB action. In inactivated state, NF-κβ, which consists of Rel and p50 proteins, is located in the cytosol complexed with the inhibitory protein Iκβα. IκB kinase (IKK) is activated by extracellular signals via membrane receptors. Subsequently, IKK phosphorylates the Iκβα protein resulting in ubiquitination of Iκβα and eventually by the proteasome for Iκβα degradation (canonical pathway). In non-canonical pathway, RelB favors the activation of NF-κβ via RelB. Activated NF-κβ is further translocated into the nucleus for DNA bindings, called response elements (RE). The DNA/NF-κβ complex attracts coactivators and RNA polymerase, which transcribe the DNA into mRNA resulting in a cell transformation.
Paper: Flavonoids as Natural Anti-Inflammatory Agents Targeting Nuclear Factor-Kappa B (NFκB) Signaling in Cardiovascular Diseases: A Mini Review. Ker Woon Choy, et al. Front Pharmacol. 2019;10:1295. PMC6842955, Figure 1
Pathway figure: Mechanism of NFKB action
